# mini-ykkC regulon

Organism: Photorhabdus luminescens subsp. laumondii TTO1
Source: RegPrecise 3
Regulator type: RNA regulatory element
Size: 1 genes in 1 operons
Method: comparative genomics reconstruction; positions are relative to the first gene's start codon

Regulated operons:
Operon ykkC
  Element: TTATCCGGGACGACC... at -71 (score 38.8)
  ykkC (plu4129): Quaternary ammonium compound-resistance protein sugE

Biological process: Multidrug resistance
Regulator family: RF01068
Regulog: mini-ykkC - Enterobacteriales
